VTI1A: pathway-derived functional interactions
Reactome functional interaction network. Organism: Homo sapiens.

VTI1A is acted on by [activation] RAB43.
VTI1A is functionally linked, without direction, to [same complex, shared input] ARFRP1, ARL1, COG1, COG2, COG3, COG4, COG5, COG6, COG7, COG8, GCC1, GCC2, GOLGA1, GOLGA4, IGF2R, M6PR, NAPA, NSF, RAB6A, RAB9A, RABEPK, RGP1, RIC1, SYS1, TMF1, VAMP3, VAMP4, VPS51, VPS52, VPS53, VPS54.
VTI1A is functionally linked, without direction, to [same complex] STX10, STX16, STX6.